EC 3.2.1.35: hyaluronoglucosaminidase (BRENDA) (part 7 of 10)
Reaction: hyaluronic acid hexasaccharide + H2O = hyaluronic acid disaccharide + hyaluronic acid tetrasaccharide

Post-translational modification:
- glycoprotein; Synanceia horrida, Chersonesometrus fulvipes, Homo sapiens, Mus musculus, Crotalus durissus terrificus, Bothrops atrox [Poh 1992, Ramanaiah 1990, Chao 2007, Hofinger 2007, Hemming 2008, Jung 2010, Bordon 2012, Vivas-Ruiz 2019]
- glycoprotein (N-glycosylation is absolutely necessary for activity, deglycosylation leads to complete loss of activity, enzyme binds to lectins Con A, LEL, STL, PHA-e, Jacalin, and PSA, mannose is the major sugar within and at the terminal sequence of the glycans); Macaca sp. [Li 2002]
- glycoprotein (mannosylation at Trp130 negatively regulate enzyme secretion and attenuates enzymatic activity); Homo sapiens [Goto 2014]
- glycoprotein (sequence is predicted to have potential N-glycosylation sites at the positions 78, 169 and 364); Synanceia verrucosa [Madokoro 2011]
- glycoprotein (the enzyme contains three potential N-glycosylation sites); Synanceia horrida [Ng 2005]
- no modification; Xenopus laevis [Reitinger 2001]
- proteolytic modification (posttranslational modification of a larger protein of 130 kDa to a 75 kDa form); Homo sapiens [Comtesse 2001]
- proteolytic modification (sequence contains a N-terminal signal pepitde of 28 amino acids); Synanceia verrucosa [Madokoro 2011]
- proteolytic modification (the precursor enzyme contains a signal sequence for targeting into endoplasmic reticulum); Synanceia horrida [Ng 2005]

Variants:
- after expression of a fusion protein by linking hyaluronidase and human serum albumin together with the recognition sequence for the protease, factorXa, fragmented protein products are obtained in the culture supernatant, only after replacement of the hinge region with a serine-glycine-rich linker, stable full-length fusion protein could be generated; Apis mellifera, synthetic construct [Reitinger 2008]
- expression as PH-20-autotransporter fusion protein for cell surface display in Escherichia coli F470, a strain missing the O-polysaccharide of LPS, yields cells with sufficient hyaluronidase activity; Homo sapiens [Kaessler 2011]
- mutagenesis analysis reveales that among the five potential N-linked glycosylation sites, three contributed to significant inhibition of hyaluronidase activity; Bos taurus [Park 2018]
- the effect of hyaluronidase coinoculation on the outcome of Leishmania major infection in BALB/c mice: Hyaluronidase exacerbates skin lesions caused by Leishmania major, more severe lesions developed in mice where Leishmania major promastigotes are coinjected with hyaluronidase; Bos taurus [Volfova 2008]
- the expression of CD44v6 is reduced when MDA-MB-231 cancer cells are treated with BmHYA1 for 48 h; Mesobuthus martensii [Feng 2008]
- when changing the codons of the original transcript to triplet sequences preferred by Pichia pastoris, no further increase of protein product can be achieved; Apis mellifera, synthetic construct [Reitinger 2008]
- D129N (catalytic mutant, Km higher compared to wild-type, Vmax lower than wild-type); Homo sapiens [Zhang 2009]
- D129N (catalytic mutant, catalysis impaired); Homo sapiens [Zhang 2009]
- D146N (site-directed mutagenesis of HPH-20, the mutant shows highly reduced activity); Homo sapiens [Stern 2006]
- DELTA351-end (putative structural mutant with a deleted EGF-like domain, significant decreased enzymatic activity); Homo sapiens [Zhang 2009]
- DELTA356-end (putative structural mutant with a deleted EGF-like domain, significant decreased enzymatic activity); Homo sapiens [Zhang 2009]
- E131Q (catalytic mutant, activity eliminated); Homo sapiens [Zhang 2009]
- E131Q (catalytic mutant, no measurable activity); Homo sapiens [Zhang 2009]
- E148Q (site-directed mutagenesis of HPH-20, inactive mutant); Homo sapiens [Stern 2006]
- L356tr (putative structural mutant, reduced activity); Homo sapiens [Zhang 2009]
- N216A (putative structural mutant, Km higher compared to wild-type, Vmax unaltered compared to wild-type, ca. 44% of wild-type activity); Homo sapiens [Zhang 2009]
- N216A (putative structural mutant, reduced activity); Homo sapiens [Zhang 2009]
- N350A (putative structural mutant, reduced activity); Homo sapiens [Zhang 2009]
- N350A (putative structural mutant, significant decreased enzymatic activity); Homo sapiens [Zhang 2009]
- N350tr (putative structural mutant, reduced activity); Homo sapiens [Zhang 2009]
- R265L (putative structural mutant, reduced activity); Homo sapiens [Zhang 2009]
- R265L (putative structural mutant, significant decreased enzymatic activity); Homo sapiens [Zhang 2009]
- S245A (substrate binding mutant, Km higher compared to wild-type, Vmax unaltered compared to wild-type, ca. 41% of wild-type activity); Homo sapiens [Zhang 2009]
- S245A (substrate binding mutant, reduced activity); Homo sapiens [Zhang 2009]
- Y202F (substrate binding mutant, Km higher compared to wild-type, Vmax lower than wild-type); Homo sapiens [Zhang 2009]
- Y202F (substrate binding mutant, catalysis impaired); Homo sapiens [Zhang 2009]
- Y247F (catalytic mutant, activity eliminated); Homo sapiens [Zhang 2009]
- Y247F (catalytic mutant, no measurable activity); Homo sapiens [Zhang 2009]

Subunits:
- 2 isoforms of approximately 33 kDa and 14 kDa; Daboia russelii [Girish 2002]
- 2 isoforms of approximately 55 kDa and 75 kDa; Bothrops asper, Protobothrops flavoviridis, Crotalus atrox, Naja naja, Echis carinatus, Naja melanoleuca, Naja kaouthia, Naja sputatrix, Vipera elegans, Echis pyramidum leakeyi, Echis carinatus sochureki, Protobothrops elegans [Girish 2002]
- 2 isoforms of approximately 55 kDa and 75 kDa, a high molecular weight isoform in venom; Protobothrops mucrosquamatus [Girish 2002]
- 2 isoforms of approximately 61 kDa each; Gloydius blomhoffii [Girish 2002]
- three-dimensional structure analysis; Bos taurus, Apis mellifera [Stern 2006]
- three-dimensional structure analysis and modeling of isozymes, structure-reaction mechanism relationship, overview; Homo sapiens [Stern 2006]
- x * 130000, enzyme form 1, SDS-PAGE, x * 75000, enzyme form 2, SDS-PAGE; Homo sapiens [Comtesse 2001]
- x * 14000, SDS-PAGE; Bungarus caeruleus [Bhavya 2016]
- x * 43000 and x * 47000, SDS-PAGE; Mus musculus [Reese 2010]
- x * 45000, His-tag fusion protein, SDS-PAGE; Loxosceles intermedia [Ferrer 2013]
- x * 47000 and x * 55000, SDS-PAGE; Mus musculus [Reese 2010]
- x * 48696, using MALDI-TOF; Mesobuthus martensii [Feng 2008]
- x * 50000, SDS-PAGE; Tityus serrulatus [Horta 2014]
- x * 52000, SDS-PAGE; Homo sapiens [Andre 2011]
- x * 59290, mass spectrometry, x * 61000, SDS-PAGE; Agkistrodon contortrix contortrix [Kudo 2001]
- x * 64000, SDS-PAGE; Macaca sp. [Li 2002]
- x * 66000, SDS-PAGE; Mus musculus [Maingonnat 2003]
- dimer (2 * 35000, SDS-PAGE under non-reducing conditions); Culicoides kibunensis [Volfova 2008]
- monomer (1 * 30000, SDS-PAGE, 1 * 31700, calculated); Talaromyces purpureogenus [Bakke 2011]
- monomer (1 * 52000, SDS-PAGE); Palamneus gravimanus [Morey 2006]
- monomer (1 * 52000, isozyme NNH2, SDS-PAGE); Naja naja [Girish 2005a]
- monomer (1 * 55000, SDS-PAGE); Streptococcus dysgalactiae, Bos grunniens [Sting 1990, Li 2014]
- monomer (1 * 62000, SDS-PAGE); Synanceia horrida [Poh 1992]
- monomer (1 * 64500, SDS-PAGE); Crotalus durissus terrificus [Bordon 2012]
- monomer (1 * 69000, SDS-PAGE); Bothrops atrox [Vivas-Ruiz 2019]
- monomer (1 * 69000, isozyme NNH1, SDS-PAGE); Naja naja [Girish 2005b]
- monomer (1 * 79000 Da, gel filtration and SDS-PAGE); Potamotrygon motoro [Magalhaes 2008]
- monomer (1 * 82000, SDS-PAGE); Chersonesometrus fulvipes [Ramanaiah 1990]

Molecular weight:
- presence of multiple forms of Hyal3 ranging from about 45000 to 56000 Da in expression lysates; Mus musculus [Hemming 2008]
- 130000 Da (x * 130000, enzyme form 1, SDS-PAGE, x * 75000, enzyme form 2, SDS-PAGE); Homo sapiens [Comtesse 2001]
- 14000 Da (SDS-PAGE); Bungarus caeruleus [Bhavya 2016]
- 30000 Da (PAGE); Talaromyces purpureogenus [Bakke 2011]
- 31700 Da (1 * 30000, SDS-PAGE, 1 * 31700, calculated); Talaromyces purpureogenus [Bakke 2011]
- 320000 Da (gel filtration, native PAGE); Nephrops norvegicus [Krishnapillai 1999]
- 35000 Da (SDS-PAGE under non-reducing conditions, major band at 35000 Da); Culicoides kibunensis [Volfova 2008]
- 40000 Da (SDS-PAGE under non-reducing conditions); Eusimulium latipes, Simulium ornatum [Volfova 2008]
- 42260 Da (MALDI-TOF mass spectrometry); Hippasa partita [Nagaraju 2007]
- 43000 Da (x * 43000 and x * 47000, SDS-PAGE); Mus musculus [Reese 2010]
- 45000 Da (SDS-PAGE); Homo sapiens [Christopoulos 2006]
- 45000 Da (x * 45000, His-tag fusion protein, SDS-PAGE); Loxosceles intermedia [Ferrer 2013]
- 47000 Da (x * 43000 and x * 47000, SDS-PAGE); Mus musculus [Reese 2010]
- 47000 Da (x * 47000 and x * 55000, SDS-PAGE); Mus musculus [Reese 2010]
- 47370 Da (calculated from sequence of cDNA); Homo sapiens [Chao 2007]
- 48300 Da (recombinant enzyme from Escherichia coli, SDS-PAGE); Homo sapiens [Hofinger 2007]
- 48696 Da (x * 48696, using MALDI-TOF); Mesobuthus martensii [Feng 2008]
- 48700 Da (using MALDI-TOF); Mesobuthus martensii [Feng 2008]
- 50000 Da (SDS-PAGE under non-reducing conditions); Chrysops viduatus [Volfova 2008]
- 50000 Da (x * 50000, SDS-PAGE); Tityus serrulatus [Horta 2014]
- 50870 Da (MALDI-TOF mass spectrometry); Homo sapiens [Chao 2007]
- 52000 Da (1 * 52000, isozyme NNH2, SDS-PAGE); Naja naja [Girish 2005a]
- 52000 Da (SDS-PAGE); Rattus norvegicus [Duterme 2009]
- 52000 Da (SDS-PAGE under non-reducing conditions, three enzyme bands are detected the most prominent one at 52000 Da); Ctenocephalides felis [Volfova 2008]
- 52000 Da (SPAM1); Mus musculus [Kimura 2009]
- 52000 Da (gel filtration); Palamneus gravimanus [Morey 2006]
- 52000 Da (x * 52000, SDS-PAGE); Homo sapiens [Andre 2011]
- 54000 Da (isozyme NNH2, gel filtration); Naja naja [Girish 2005a]
- 54000 Da (recombinant enzyme from Drosophila melanogaster Schneider-2 cells, SDS-PAGE); Homo sapiens [Hofinger 2007]
- 55000 Da (HYAL5); Mus musculus [Kimura 2009]
- 55000 Da (SDS-PAGE); Streptococcus dysgalactiae, Homo sapiens [Sting 1990, Christopoulos 2006]
- 55000 Da (SDS-PAGE, the 55000 Da enzyme form is active both at the acidic (pH 3.7) and the neutral pH (pH 7.4) and is able to bind to heparin); Sus scrofa [Cibulkova 2007]
- 55000 Da (gel filtration); Bos grunniens [Li 2014]
- 55000 Da (x * 47000 and x * 55000, SDS-PAGE); Mus musculus [Reese 2010]
- 59000 Da (SDS-PAGE); Homo sapiens [Schwartz 1996]
- 59000 Da (gel filtration); Synanceia verrucosa [Madokoro 2011]
- 59290 Da (x * 59290, mass spectrometry, x * 61000, SDS-PAGE); Agkistrodon contortrix contortrix [Kudo 2001]
- 61000 Da (x * 59290, mass spectrometry, x * 61000, SDS-PAGE); Agkistrodon contortrix contortrix [Kudo 2001]
- 62000 Da (SDS-PAGE, gel filration); Synanceia horrida [Poh 1992]
- 64000 Da (x * 64000, SDS-PAGE); Macaca sp. [Li 2002]
- 64500 Da (1 * 64500, SDS-PAGE); Crotalus durissus terrificus [Bordon 2012]
- 65000 Da (SDS-PAGE, the 65000 Da enzyme form found in seminal vesicle fluids is active only at acidic pH and does not interact with heparin); Sus scrofa [Cibulkova 2007]
- 66000 Da (x * 66000, SDS-PAGE); Mus musculus [Maingonnat 2003]
- 68000 Da (gel filtration, acrosome-bound isoform); Mus musculus [Thaler 1995]
- 69000 Da (1 * 69000, isozyme NNH1, SDS-PAGE); Naja naja [Girish 2005b]
- 69000 Da (SDS-PAGE); Bothrops atrox [Vivas-Ruiz 2019]
- 70000 Da; Ovis aries aries [Morton 1973]
- 70000 Da (SDS-PAGE under non-reducing conditions); Phlebotomus papatasi [Volfova 2008]
- 70000 Da (SDS-PAGE under non-reducing conditions, minor band at 70000 Da); Culicoides kibunensis [Volfova 2008]
- 70000 Da (SDS-PAGE, the 70000 Da enzyme form is active only at neutral pH); Sus scrofa [Cibulkova 2007]
- 70410 Da (mass spectrometry, isozyme NNH1); Naja naja [Girish 2004]
- 73000 Da (primary band at about 73 kDa, gel filtration); Rattus norvegicus [Ormiston 2010]
- 74000 Da (isozyme NNH1, gel filtration); Naja naja [Girish 2005b]
- 75000 Da (x * 130000, enzyme form 1, SDS-PAGE, x * 75000, enzyme form 2, SDS-PAGE); Homo sapiens [Comtesse 2001]
- 79000 Da (gel filtration); Potamotrygon motoro [Magalhaes 2008]
- 80000 Da (SDS-PAGE, presumably glycosylated (53000 Da, expected molecular mass)); Caenorhabditis elegans [Kaneiwa 2008]
- 80000 Da (SDS-PAGE, the 80000 Da enzyme form is active only at neutral pH); Sus scrofa [Cibulkova 2007]
- 82000 Da (SDS-PAGE); Chersonesometrus fulvipes [Ramanaiah 1990]

pH optimum:
- 3-3.3; Talaromyces purpureogenus [Bakke 2011]
- 3.3-4 (with 0.15 M NaCl); Homo sapiens [Maingonnat 1998]
- 3.5-4; Homo sapiens [Hofinger 2007]
- 3.6; Bos taurus, Apis mellifera [Salmen 2005]
- 3.8; Apis mellifera, synthetic construct, Bos grunniens [Reitinger 2008, Li 2014]
- 3.8 (assay at); Mus musculus, Homo sapiens [Maingonnat 2003, Sharma 2009]
- 3.9 (assay at); Oryctolagus cuniculus, Homo sapiens [Takahashi 2003]
- 4; Chersonesometrus fulvipes [Ramanaiah 1990]
- 4 (additional slight activity peak observed at pH 7.0); Homo sapiens [Schwartz 1996]
- 4.2 (assay at); Homo sapiens [Monzon 2008]
- 4.2 (optimal pH); Potamotrygon motoro [Magalhaes 2008]
- 4.5; Palamneus gravimanus, Mesobuthus martensii, Mus musculus [Morey 2006, Feng 2008, Kaneiwa 2012]
- 4.5 (wild type enzyme); Homo sapiens [Reitinger 2009]
- 4.5-5; Homo sapiens [Kaneiwa 2012]
- 4.5-5.5; Homo sapiens [Fang 2015]
- 5; Homo sapiens [Afify 1993]
- 5 (assay at); Homo sapiens, Bos taurus, Naja naja [Toida 1999, Ikegami-Kawai 2002, Girish 2005b, Girish 2004, Deschrevel 2008b]
- 5-6; Bothrops asper, Protobothrops flavoviridis, Crotalus atrox, Daboia russelii, Protobothrops mucrosquamatus, Gloydius blomhoffii, Naja naja, Echis carinatus, Naja melanoleuca, Naja kaouthia, Naja sputatrix, Vipera elegans, Echis pyramidum leakeyi, Echis carinatus sochureki, Protobothrops elegans [Girish 2002]
- 5.4 (broad optimum below, pH-activity curve depends on hyaluronate-enzyme and enzyme-inhibitor interactions); Bos taurus [Meyer 1952]
- 5.4 (in 50 mM sodium-acetate buffer, optimum pH depends on buffer used); Nephrops norvegicus [Krishnapillai 1999]
- 5.5; Bos taurus, jaagsiekte sheep retrovirus, Crotalus durissus terrificus [Maksimenko 2003, Vigdorovich 2005, Bordon 2012]
- 5.5 (assay at); Culex quinquefasciatus, Ctenocephalides felis, Phlebotomus papatasi, Eusimulium latipes, Chrysops viduatus, Simulium ornatum, Culicoides kibunensis [Volfova 2008]
- 5.6; Homo sapiens [Vigdorovich 2007]
- 5.6-5.8; Streptococcus dysgalactiae [Sting 1990]
- 5.8; Hippasa partita [Nagaraju 2007]
- 6; Synanceia horrida, Caenorhabditis elegans, Bothrops atrox, Bungarus caeruleus [Poh 1992, Kaneiwa 2008, Vivas-Ruiz 2019, Bhavya 2016]
- 6 (assay at); Bos taurus, Potamotrygon motoro [Takahashi 2003, Zhang 2008, Chen 2008, Bralley 2008, Magalhaes 2008]
- 6.3 (assay); Bos taurus [Asteriou 2001]
- 6.5 (assay at); Bos taurus [Okorukwu 2003]
- 6.6; Synanceia verrucosa [Madokoro 2011]
- 7; Loxosceles intermedia [da Silveira 2007]
- 7 (assay at); Bos taurus, Mus musculus, Macaca sp. [Ling 2003, Rahmanian 2002, Li 2002, Kaessler 2008]
- 9.6 (assay at); Homo sapiens [Zhang 2009]

pH range:
- narrow activity range in the slightly acidic and neutral pH, inactive below pH 5.4; Xenopus laevis [Reitinger 2001]
- 2.5-9 (the optimum activity at pH 3.8 decreases by half at pH 2.5 and 6.0 and is virtually abolished at pH 9.0); Bos grunniens [Li 2014]
- 2.8-4.1; Mus musculus [Hemming 2008]
- 3-8; Apis mellifera [Reitinger 2008]
- 3-8 (native and the recombinant enzyme are active at extreme conditions); Apis mellifera, synthetic construct [Reitinger 2008]
- 3-9; Bos taurus [Lenormand 2010]
- 3.8-11 (the enzyme is active over a wide pH range); jaagsiekte sheep retrovirus [Vigdorovich 2005]
- 4-7 (about 40% activity at pH 4.0, more than 90% activity at pH 5.0-6.0, about 50% activity at pH 6.5, about 10% activity at pH 7.0); Crotalus durissus terrificus [Bordon 2012]
- 4-7 (pH 4.0: about 90% of maximal activity, pH 7.0: about 75% of maximal activity); Bothrops atrox [Vivas-Ruiz 2019]
- 4-8 (55000 Da form); Sus scrofa [Cibulkova 2007]
- 4-9; Chrysaora quinquecirrha [Long-Rowe 1994]
- 4.3 (no activity above); Talaromyces purpureogenus [Bakke 2011]
- 5-8; Synanceia verrucosa [Madokoro 2011]
- 5-9; Synanceia horrida [Poh 1992]
- 6-8; Loxosceles intermedia [da Silveira 2007]
- 6-8 (70000 and 80000 Da enzymes); Sus scrofa [Cibulkova 2007]

References:
[Toida 1999] Toida, T.; Ogita, Y.; Suzuki, A.; Toyoda, H.; Imanari, T. Inhibition of hyaluronidase by fully O-sulfonated glycosaminoglycans (1999), Arch. Biochem. Biophys., 370, 176-182.
[Krishnapillai 1999] Krishnapillai, A.M.; Taylor, K.D.A.; Morris, A.E.J.; Quantick, P.C. Characterisation of Norway lobster (Nephrops norvegicus) hyaluronidase and comparison with sheep and bovine testicular hyaluronidase (1999), Food Chem., 65, 515-521.
[Maingonnat 1998] Maingonnat, C.; Victor, R.; Bertrand, P.; Courel, M.N.; Maunoury, R.; Delpech, B. Activation and inhibition of human cancer cell hyaluronidase by proteins (1998), Anal. Biochem., 268, 30-34.
[Schwartz 1996] Schwartz, D.M.; Shuster, S.; Jumper, M.D.; Chang, A.; Stern, R. Human vitreous hyaluronidase: isolation and characterization (1996), Curr. Eye Res., 15, 1156-1162.
[Thaler 1995] Thaler, C.D.; Cardullo, R.A. Biochemical characterization of a glycosylphosphatidyl-inositol-linked hyaluronidase on mouse sperm (1995), Biochemistry, 34, 7788-7795.
[Long-Rowe 1994] Long-Rowe, K.O.; Burnett, J.W. Characteristics of hyaluronidase and hemolytic activity in fishing tentacle nematocyst venom of Chrysaora quinquecirrha (1994), Toxicon, 32, 165-174.
[Afify 1993] Afify, A.M.; Stern, M.; Guntenhöner, M.; Stern, R. Purification and characterization of human serum hyaluronidase (1993), Arch. Biochem. Biophys., 305, 434-441.
[Poh 1992] Poh, C.H.; Yuen, R.; Chung, M.C.M.; Khoo, H.E. Purification and partial characterization of hyaluronidase from stonefish (Synanceja horrida) venom (1992), Comp. Biochem. Physiol. B, 101, 159-163.
[Sting 1990] Sting, R.; Schaufuss, P.; Blobel, H. Isolation and characterization of hyaluronidases from Streptococcus dysgalactiae, S. zooepidemicus and S. equi (1990), Zentralbl. Bakteriol., 272, 276-282.
[Ramanaiah 1990] Ramanaiah, M.; Parthasarathy, P.R.; Venkaiah, B. Isolation end characterization of hyaluronidase from scorpion (Heterometrus fulvipes) venom (1990), Biochem. Int., 20, 301-310.
[Morton 1973] Morton, D.B. Purification and properties of ovine testicular hyaluronidase (1973), Biochem. Soc. Trans., 1, 385.
[Meyer 1952] Meyer, K.; Rapport, M.M. Hyaluronidases (1952), Adv. Enzymol. Relat. Subj. Biochem., 13, 199-236.
[Asteriou 2001] Asteriou, T.; Deschrevel, B.; Delpech, B.; Bertrand, P.; Bultelle, F.; Merai, C.; Vincent, J.C. An improved assay for the N-Acetyl-D-glucosamine reducing ends of polysaccharides in the presence of proteins (2001), Anal. Biochem., 293, 53-59.
[Ikegami-Kawai 2002] Ikegami-Kawai, M.; Takahashi, T. Microanalysis of hyaluronan oligosaccharides by polyacrylamide gel electrophoresis and its application to assay of hyaluronidase activity (2002), Anal. Biochem., 311, 157-165.
[Takahashi 2003] Takahashi, T.; Ikegami-Kawai, M.; Okuda, R.; Suzuki, K. A fluorometric Morgan-Elson method for hyaluronidase activity (2003), Anal. Biochem., 322, 257-263.
[Kudo 2001] Kudo, K.; Tu, A.T. Characterization of hyaluronidase isolated from Agkistrodon contortrix contortrix (Southern Copperhead) venom (2001), Arch. Biochem. Biophys., 386, 154-162.
[Comtesse 2001] Comtesse, N.; Maldener, E.; Meese, E. Identification of a nuclear variant of MGEA5, a cytoplasmic hyaluronidase and a beta-N-acetylglucosaminidase (2001), Biochem. Biophys. Res. Commun., 283, 634-640.
[Maksimenko 2003] Maksimenko, A.V.; Schechilina, Y.V.; Tischenko, E.G. Role of glycosaminoglycan microenvironment of hyaluronidase in regulation of its endoglycosidase activity (2003), Biochemistry (Moscow), 68, 1055-1062.
[Ling 2003] Ling, S.K.; Tanaka, T.; Kouno, I. Effects of iridoids on lipoxygenase and hyaluronidase activities and their activation by beta-glucosidase in the presence of amino acids (2003), Biol. Pharm. Bull., 26, 352-356.
[Maingonnat 2003] Maingonnat, C.; Courel, M.N.; Bertrand, P.; Vincent, J.C.; Sesboue, R.; Delpech, B. Hyaluronidase in sera of tumour-bearing nude mice (2003), Biomarkers, 8, 333-338.
[Reitinger 2001] Reitinger, S.; Müllegger, J.; Lepperdinger, G. Xenopus kidney hyaluronidase-1 (XKH1), a novel type of membrane-bound hyaluronidase, solely degrades hyaluronan at neutral pH (2001), FEBS Lett., 505, 213-216.
[Rahmanian 2002] Rahmanian, M.; Heldin, P. Testicular hyaluronidase induces tubular structures of endothelial cells grown in three-dimensional collagen gel through a CD44-mediated mechanism (2002), Int. J. Cancer, 97, 601-607.
[Li 2002] Li, M.W; Yudin, A.I.; Robertson, K.R.; Cherr, G.N.; Overstreet, J.W. Importance of glycosylation and disulfide bonds in hyaluronidase activity of macaque sperm surface PH-20 (2002), J. Androl., 23, 211-219.
[Okorukwu 2003] Okorukwu, O.; Vercruysse, K.P. Effects of ascorbic acid and analogs on the activity of testicular hyaluronidase and hyaluronan lyase on hyaluronan (2003), J. Enzyme Inhib. Med. Chem., 18, 377-382.
[Girish 2002] Girish, K.S.; Jagadeesha, D.K.; Rajeev, K.B.; Kemparaju, K. Snake venom hyaluronidase: an evidence for isoforms and extracellular matrix degradation (2002), Mol. Cell. Biochem., 240, 105-110.
[Girish 2005a] Girish, K.S.; Kemparaju, K. A low molecular weight isoform of hyaluronidase: purification from Indian cobra (Naja naja) venom and partial characterization (2005), Biochemistry (Moscow), 70, 708-712.
[Girish 2005b] Girish, K.S.; Kemparaju, K. Inhibition of Naja naja venom hyaluronidase by plant-derived bioactive components and polysaccharides (2005), Biochemistry (Moscow), 70, 948-952.
[Girish 2004] Girish, K.S.; Shashidharamurthy, R.; Nagaraju, S.; Gowda, T.V.; Kemparaju, K. Isolation and characterization of hyaluronidase a "spreading factor" from Indian cobra (Naja naja) venom (2004), Biochimie, 86, 193-202.
[Stern 2006] Stern, R.; Jedrzejas, M.J. Hyaluronidases: their genomics, structures, and mechanisms of action (2006), Chem. Rev., 106, 818-839.
[Ng 2005] Ng, H.C.; Ranganathan, S.; Chua, K.L.; Khoo, H.E. Cloning and molecular characterization of the first aquatic hyaluronidase, SFHYA1, from the venom of stonefish (Synanceja horrida) (2005), Gene, 346, 71-81.
[Vigdorovich 2005] Vigdorovich, V.; Strong, R.K.; Miller, A.D.; J. Virol. 79, 79-86 (2005) Expression and characterization of a soluble, active form of the jaagsiekte sheep retrovirus receptor, Hyal2
[Salmen 2005] Salmen, S.; Hoechstetter, J.; Kaesbauer, C.; Paper, D.H.; Bernhardt, G.; Buschauer, A. Sulphated oligosaccharides as inhibitors of hyaluronidases from bovine testis, bee venom and Streptococcus agalactiae (2005), Planta Med., 71, 727-732.
[Morey 2006] Morey, S.S.; Kiran, K.M.; Gadag, J.R. Purification and properties of hyaluronidase from Palamneus gravimanus (Indian black scorpion) venom (2006), Toxicon, 47, 188-195.
[Chao 2007] Chao, K.L.; Muthukumar, L.; Herzberg, O. Structure of human hyaluronidase-1, a hyaluronan hydrolyzing enzyme involved in tumor growth and angiogenesis (2007), Biochemistry, 46, 6911-6920.
[Christopoulos 2006] Christopoulos, T.A.; Papageorgakopoulou, N.; Theocharis, D.A.; Mastronikolis, N.S.; Papadas, T.A.; Vynios, D.H. Hyaluronidase and CD44 hyaluronan receptor expression in squamous cell laryngeal carcinoma (2006), Biochim. Biophys. Acta, 1760, 1039-1045.
[Hofinger 2007] Hofinger, E.S.; Spickenreither, M.; Oschmann, J.; Bernhardt, G.; Rudolph, R.; Buschauer, A. Recombinant human hyaluronidase Hyal-1: insect cells versus Escherichia coli as expression system and identification of low molecular weight inhibitors (2007), Glycobiology, 17, 444-453.
[Hemming 2008] Hemming, R.; Martin, D.C.; Slominski, E.; Nagy, J.I.; Halayko, A.J.; Pind, S.; Triggs-Raine, B. Mouse Hyal3 encodes a 45-56 kDa glycoprotein whose overexpression increases hyaluronidase 1 activity in cultured cells (2008), Glycobiology, 18, 280-289.
[Vigdorovich 2007] Vigdorovich, V.; Miller, A.D.; Strong, R.K. Ability of hyaluronidase 2 to degrade extracellular hyaluronan is not required for its function as a receptor for Jaagsiekte sheep retrovirus (2007), J. Virol., 81, 3124-3129.
[Reitinger 2008] Reitinger, S.; Boroviak, T.; Laschober, G.T.; Fehrer, C.; Muellegger, J.; Lindner, H.; Lepperdinger, G. High-yield recombinant expression of the extremophile enzyme, bee hyaluronidase in Pichia pastoris (2008), Protein Expr. Purif., 57, 226-233.
[Cibulkova 2007] Cibulkova, E.; Manaskova, P.; Jonakova, V.; Ticha, M. Preliminary characterization of multiple hyaluronidase forms in boar reproductive tract (2007), Theriogenology, 68, 1047-1054.
[da Silveira 2007] da Silveira, R.B.; Chaim, O.M.; Mangili, O.C.; Gremski, W.; Dietrich, C.P.; Nader, H.B.; Veiga, S.S. Hyaluronidases in Loxosceles intermedia (Brown spider) venom are endo-beta-N-acetyl-D-hexosaminidases hydrolases (2007), Toxicon, 49, 758-768.
[Nagaraju 2007] Nagaraju, S.; Devaraja, S.; Kemparaju, K. Purification and properties of hyaluronidase from Hippasa partita (funnel web spider) venom gland extract (2007), Toxicon, 50, 383-393.
[Monzon 2008] Monzon, M.E.; Manzanares, D.; Schmid, N.; Casalino-Matsuda, S.M.; Forteza, R.M. Hyaluronidase expression and activity is regulated by pro-inflammatory cytokines in human airway epithelial cells (2008), Am. J. Respir. Cell Mol. Biol., 39, 289-295.
[Kaneiwa 2008] Kaneiwa, T.; Yamada, S.; Mizumoto, S.; Montano, A.M.; Mitani, S.; Sugahara, K. Identification of a novel chondroitin hydrolase in Caenorhabditis elegans (2008), J. Biol. Chem., 283, 14971-14979.
[Zhang 2009] Zhang, L.; Bharadwaj, A.G.; Casper, A.; Barkley, J.; Barycki, J.J.; Simpson, M.A. Hyaluronidase activity of human hyal1 requires active site acidic and tyrosine residues (2009), J. Biol. Chem., 284, 9433-9442.
[Zhang 2008] Zhang, L.S.; Mummert, M.E. Development of a fluorescent substrate to measure hyaluronidase activity (2008), Anal. Biochem., 379, 80-85.
[Feng 2008] Feng, L.; Gao, R.; Gopalakrishnakone, P. Isolation and characterization of a hyaluronidase from the venom of Chinese red scorpion Buthus martensi (2008), Comp. Biochem. Physiol. C, 148, 250-257.
[Chen 2008] Chen, F.; Kakizaki, I.; Yamaguchi, M.; Kojima, K.; Takagaki, K.; Endo, M. Novel products in hyaluronan digested by bovine testicular hyaluronidase (2008), Glycoconj. J., 26, 559-566.
[Sharma 2009] Sharma, R.; Mahadeswaraswamy, Y.H.; Harish Kumar, K.; Devaraja, S.; Kemparaju, K.; Vishwanath, B.S.; Girish, K.S. Effect of anticoagulants on the plasma hyaluronidase activities (2009), J. Clin. Lab. Anal., 23, 29-33.
[Kaessler 2008] Kaessler, A.; Nourrisson, M.R.; Duflos, M.; Jose, J. Indole carboxamides inhibit bovine testes hyaluronidase at pH 7.0 and indole acetamides activate the enzyme at pH 3.5 by different mechanisms (2008), J. Enzyme Inhib. Med. Chem., 23, 719-727.
[Bralley 2008] Bralley, E.; Greenspan, P.; Hargrove, J.L.; Hartle, D.K. Inhibition of hyaluronidase activity by select sorghum brans (2008), J. Med. Food, 11, 307-312.
[Deschrevel 2008b] Deschrevel, B.; Tranchepain, F.; Vincent, J.C. Chain-length dependence of the kinetics of the hyaluronan hydrolysis catalyzed by bovine testicular hyaluronidase (2008), Matrix Biol., 27, 475-486.
[Volfova 2008] Volfova, V.; Hostomska, J.; Cerny, M.; Votypka, J.; Volf, P. Hyaluronidase of bloodsucking insects and its enhancing effect on leishmania infection in mice (2008), PLoS Negl. Trop. Dis., 2, e294.
[Magalhaes 2008] Magalhaes, M.R.; da Silva, N.J.; Ulhoa, C.J. A hyaluronidase from Potamotrygon motoro (freshwater stingrays) venom: isolation and characterization (2008), Toxicon, 51, 1060-1067.
[Ormiston 2010] Ormiston, M.L.; Slaughter, G.R.; Deng, Y.; Stewart, D.J.; Courtman, D.W. The enzymatic degradation of hyaluronan is associated with disease progression in experimental pulmonary hypertension (2010), Am. J. Physiol. Lung Cell Mol. Physiol., 298, L148-L157.
[Kimura 2009] Kimura, M.; Kim, E.; Kang, W.; Yamashita, M.; Saigo, M.; Yamazaki, T.; Nakanishi, T.; Kashiwabara, S.; Baba, T. Functional roles of mouse sperm hyaluronidases, HYAL5 and SPAM1, in fertilization (2009), Biol. Reprod., 81, 939-947.
[Reitinger 2009] Reitinger, S.; Muellegger, J.; Greiderer, B.; Nielsen, J.E.; Lepperdinger, G. Designed human serum hyaluronidase 1 variant, HYAL1DeltaL, exhibits activity up to pH 5.9 (2009), J. Biol. Chem., 284, 19173-19177.
[Duterme 2009] Duterme, C.; Mertens-Strijthagen, J.; Tammi, M.; Flamion, B. Two novel functions of hyaluronidase-2 (Hyal2) are formation of the glycocalyx and control of CD44-ERM interactions (2009), J. Biol. Chem., 284, 33495-33508.
[Andre 2011] Andre, B.; Duterme, C.; Van Moer, K.; Mertens-Strijthagen, J.; Jadot, M.; Flamion, B. Hyal2 is a glycosylphosphatidylinositol-anchored, lipid raft-associated hyaluronidase (2011), Biochem. Biophys. Res. Commun., 411, 175-179.
[Kaessler 2011] Kaessler, A.; Olgen, S.; Jose, J. Autodisplay of catalytically active human hyaluronidase hPH-20 and testing of enzyme inhibitors (2011), Eur. J. Pharm. Sci., 42, 138-147.
[Bakke 2011] Bakke, M.; Kamei, J.; Obata, A. Identification, characterization, and molecular cloning of a novel hyaluronidase, a member of glycosyl hydrolase family 16, from Penicillium spp. (2011), FEBS Lett., 585, 115-120.
[Lenormand 2010] Lenormand, H.; Deschrevel, B.; Vincent, J. pH effects on the hyaluronan hydrolysis catalysed by hyaluronidase in the presence of proteins: Part I. Dual aspect of the pH-dependence (2010), Matrix Biol., 29, 330-337.
[Reese 2010] Reese, K.L.; Aravindan, R.G.; Griffiths, G.S.; Shao, M.; Wang, Y.; Galileo, D.S.; Atmuri, V.; Triggs-Raine, B.L.; Martin-Deleon, P.A. Acidic hyaluronidase activity is present in mouse sperm and is reduced in the absence of SPAM1: evidence for a role for hyaluronidase 3 in mouse and human sperm (2010), Mol. Reprod. Dev., 77, 759-772.
[Jung 2010] Jung, Y.; Jung, M.Y.; Park, J.H.; Jung, G.C.; Hong, Y.S.; Yeom, C.H.; Lee, S. Production of human hyaluronidase in a plant-derived protein expression system: plant-based transient production of active human hyaluronidase (2010), Protein Expr. Purif., 74, 181-188.
[Madokoro 2011] Madokoro, M.; Ueda, A.; Kiriake, A.; Shiomi, K. Properties and cDNA cloning of a hyaluronidase from the stonefish Synanceia verrucosa venom (2011), Toxicon, 58, 285-292.
[Bordon 2012] Bordon, K.C.; Perino, M.G.; Giglio, J.R.; Arantes, E.C. Isolation, enzymatic characterization and antiedematogenic activity of the first reported rattlesnake hyaluronidase from Crotalus durissus terrificus venom (2012), Biochimie, 94, 2740-2748.
[Goto 2014] Goto, Y.; Niwa, Y.; Suzuki, T.; Dohmae, N.; Umezawa, K.; Simizu, S. C-mannosylation of human hyaluronidase 1: possible roles for secretion and enzymatic activity (2014), Int. J. Oncol., 45, 344-350.
[Kaneiwa 2012] Kaneiwa, T.; Miyazaki, A.; Kogawa, R.; Mizumoto, S.; Sugahara, K.; Yamada, S. Identification of amino acid residues required for the substrate specificity of human and mouse chondroitin sulfate hydrolase (conventional hyaluronidase-4) (2012), J. Biol. Chem., 287, 42119-42128.
[Li 2014] Li, R.; Yu, Q.; Han, L.; Rong, L.; Yang, M.; An, M. Isolation and enzymatic characterization of the first reported hyaluronidase from Yak (Bos grunniens) testis (2014), Korean J. Chem. Engin., 31, 2027-2034.
[Ferrer 2013] Ferrer, V.P.; de Mari, T.L.; Gremski, L.H.; Trevisan Silva, D.; da Silveira, R.B.; Gremski, W.; Chaim, O.M.; Senff-Ribeiro, A.; Nader, H.B.; Veiga, S.S. A novel hyaluronidase from brown spider (Loxosceles intermedia) venom (Dietrich's Hyaluronidase): from cloning to functional characterization (2013), PLoS Negl. Trop. Dis., 7, e2206.
[Horta 2014] Horta, C.C.; Magalhaes, B.d.e..F.; Oliveira-Mendes, B.B.; do Carmo, A.O.; Duarte, C.G.; Felicori, L.F.; Machado-de-Avila, R.A.; Chavez-Olortegui, C.; Kalapothakis, E. Molecular, immunological, and biological characterization of Tityus serrulatus venom hyaluronidase: new insights into its role in envenomation (2014), PLoS Negl. Trop. Dis., 8, e2693.
[Fang 2015] Fang, S.; Hays Putnam, A.M.; LaBarre, M.J. Kinetic investigation of recombinant human hyaluronidase PH20 on hyaluronic acid (2015), Anal. Biochem., 480, 74-81 .
[Vivas-Ruiz 2019] Vivas-Ruiz, D.E.; Gonzalez-Kozlova, E.E.; Delgadillo, J.; Palermo, P.M.; Sandoval, G.A.; Lazo, F.; Rodriguez, E.; Chavez-Olortegui, C.; Yarleque, A.; Sanchez, E.F. Biochemical and molecular characterization of the hyaluronidase from Bothrops atrox Peruvian snake venom (2019), Biochimie, 162, 33-45 .
[Bhavya 2016] Bhavya, J.; Vineetha, M.; Sundaram, P.; Veena, S.; Dhananjaya, B.; More, S. Low-molecular weight hyaluronidase from the venom of Bungarus caeruleus (Indian common krait) snake isolation and partial characterization (2016), J. Liq. Chromatogr. Relat. Technol., 39, 203-208 .
[Park 2018] Park, C.; Kim, Y.H.; Lee, S.R.; Park, S.; Jung, Y.; Lee, Y.; Kim, J.S.; Eom, T.; Kim, J.S.; Lee, D.M.; Song, B.S.; Sim, B.W.; Kim, S.U.; Chang, K.T.; Kim, E. Characterization of recombinant bovine sperm hyaluronidase and identification of an important Asn-X-Ser/Thr motif for its activity (2018), J. Microbiol. Biotechnol., 28, 1547-1553 .